MNXR160992: Phospholipase A2 (14:0/16:1(9Z)) (phosphatidylethanolamine)

Reaction: Phosphatidylethanolamine(14:0/16:1(9Z)) (MNXM1093836) + H2O (WATER) = (9Z)-hexadecenoate (MNXM1107900) + 1-tetradecanoyl-sn-glycero-3-phosphoethanolamine (MNXM1369092)
Not balanced or not checked.
Compounds:
- Phosphatidylethanolamine(14:0/16:1(9Z)) (MNXM1093836; biggM:pe1401619Z)
- H2O (WATER; mnx:WATER), H2O, charge 0, SMILES [H]O[H]
- (9Z)-hexadecenoate (MNXM1107900; chebi:32372), C16H29O2, charge -1, SMILES CCCCCC/C=C\CCCCCCCC(=O)[O-]
- 1-tetradecanoyl-sn-glycero-3-phosphoethanolamine (MNXM1369092; chebi:84299), C19H40NO7P, charge 0, SMILES CCCCCCCCCCCCCC(=O)OC[C@@H](O)COP(=O)([O-])OCC[NH3+]

The same reaction in each source database:
- BiGG PLA2PE_MYRS_HDE_c (Phospholipase A2 (14:0/16:1(9Z)) (phosphatidylethanolamine)): H+ + Hexadecenoate (n-C16:1) + 1-Acyl-sn-glycero-3-phosphoethanolamine (n-C14:0) = H2O H2O + Phosphatidylethanolamine(14:0/16:1(9Z))
